MNXR116016: D-Lactoyl-CoA dehydratase

Reaction: acryloyl-CoA (MNXM1364005) + H2O (WATER) = (R)-lactoyl-CoA (MNXM726794)
Mass and charge balanced.
Compounds:
- acryloyl-CoA (MNXM1364005; chebi:57367), C24H34N7O17P3S, charge -4, SMILES C=CC(=O)SCCNC(=O)CCNC(=O)[C@H](O)C(C)(C)COP(=O)([O-])OP(=O)([O-])OC[C@H]1O[C@@H](N2C=NC3=C2N=CN=C3N)[C@H](O)[C@@H]1OP(=O)([O-])[O-]
- H2O (WATER; mnx:WATER), H2O, charge 0, SMILES [H]O[H]
- (R)-lactoyl-CoA (MNXM726794; chebi:70980), C24H36N7O18P3S, charge -4, SMILES C[C@@H](O)C(=O)SCCNC(=O)CCNC(=O)[C@H](O)C(C)(C)COP(=O)([O-])OP(=O)([O-])OC[C@H]1O[C@@H](N2C=NC3=C2N=CN=C3N)[C@H](O)[C@@H]1OP(=O)([O-])[O-]
EC numbers: 4.2.1.54 (lactoyl-CoA dehydratase)

The same reaction in each source database:
- MetaCyc LACTOYL-COA-DEHYDRATASE-RXN (D-Lactoyl-CoA dehydratase): (R)-lactoyl-CoA => H2O + acryloyl-CoA
- Rhea 34691: (R)-lactoyl-CoA = acryloyl-CoA + H2O
- ModelSEED rxn20023 (D-Lactoyl-CoA dehydratase; LACTOYL-COA-DEHYDRATASE-RXN.c): D-lactoyl-CoA = H2O + Acrylyl-CoA
